EC 3.4.24.B10: ADAM12 endopeptidase (BRENDA) (part 2 of 3)
Reaction: proteolysis of proteins

KM:
- 0.0145 mM for S-carboxymethylated transferrin (ADAM12-S, at 37°C); Homo sapiens [Jacobsen 2008]
- 0.0165 mM for S-carboxymethylated transferrin (ADAM12-PC, at 37°C); Homo sapiens [Jacobsen 2008]
- 0.0192 mM for S-carboxymethylated transferrin (ADAM12-PCD, at 37°C); Homo sapiens [Jacobsen 2008]

kcat:
- 0.12 s-1 for S-carboxymethylated transferrin (ADAM12-S, at 37°C); Homo sapiens [Jacobsen 2008]
- 0.18 s-1 for S-carboxymethylated transferrin (ADAM12-PCD, at 37°C); Homo sapiens [Jacobsen 2008]
- 0.47 s-1 for S-carboxymethylated transferrin (ADAM12-PC, at 37°C); Homo sapiens [Jacobsen 2008]

Function:
- malfunction (down-regulation of ADAM12L in hepatic stellate cells leads to cytoskeletal disorganization and loss of adhesion); Homo sapiens [Leyme 2012]
- malfunction (enzyme inhibition is sufficient to rescue the in vivo neural vasculature under hypoxia from the loss of barrier function); Mus musculus [Cui 2015]
- malfunction (enzyme knockdown greatly enhances interleukin-17-secreting cell differentiation, more potently then inhibiting transforming growth factor beta signals); Homo sapiens [Zhou 2013]
- malfunction (enzyme knockdown reduces cell migration and invasion, decreases anoikis resistance, and compromises mammosphere formation. Enzyme knockdown lowers the basal activation level of epidermal growth factor receptor pathway); Homo sapiens [Duhachek-Muggy 2017]
- malfunction (enzyme loss impedes spontaneous fusion of primary cytotrophoblasts); Homo sapiens [Aghababaei 2015]
- metabolism (the transforming growth factor-beta1 signaling pathway is correlated with ephrin-A1 cleavage by isoform ADAM12L); Mus musculus [Ieguchi 2014]
- metabolism (up-regulation of ADAM12L induces the Akt Ser-473 phosphorylation-dependent survival pathway via stimulation of beta1 integrins and activation of phosphoinositide 3-kinase, and promotes kinase activity from integrin-linked kinase immunoprecipitates); Homo sapiens [Leyme 2012]
- physiological function (ADAM12 plays a role in the development of several organs, including the formation of feather buds); Gallus gallus [Lin 2010]
- physiological function (ADAM12 transmembrane and secreted isoforms promote breast tumor growth. The tumor-promoting activity of ADAM12-S is a function of its proteolytic activity. Only the secreted isoform enhances the ability of tumor cells to migrate and invade in vitro and results in a higher incidence of local and distant metastasis in vivo); Homo sapiens [Roy 2011]
- physiological function (ADAMTS-12 is involved in several pathophysiological conditions, including intervertebral disc degeneration, tumorigenesis and angioinhibitory effects, pediatric stroke, gonad differentiation, trophoblast invasion, and genetic linkage to schizophrenia and asthma, with special focus on its role in arthritis and inflammation. The enzyme is also involved in the processes of chondrocyte differentiation and cartilage development); Homo sapiens [Wei 2014]
- physiological function (ADAMTS-12, independent of its proteolytic activity, plays a specific, non-redundant role in trophoblast invasion. ADAMTS-12 regulates cell-extracellular matrix adhesion and invasion through a mechanism involving the alphavbeta3 integrin heterodimer); Homo sapiens [Beristain 2011]
- physiological function (breast cancer cell populations with high enzyme levels have elevated expression of cancer stem cell markers and an increased ability to form mammospheres. The enzyme actively supports the cancer stem cell phenotype in claudin-low breast cancer cells via modulation of the epidermal growth factor receptor pathway); Homo sapiens [Duhachek-Muggy 2017]
- physiological function (may play an important role in the apoptosis of hair follicle keratinocytes); Homo sapiens [Oh 2009]
- physiological function (the enzyme controls trophoblast fusion through E-cadherin ectodomain shedding and remodeling of intercellular boundaries); Homo sapiens [Aghababaei 2015]
- physiological function (the enzyme is an essential molecules for hypoxia-induced impairment of neural vascular barrier function); Mus musculus [Cui 2015]
- physiological function (the enzyme plays a regulatory role in Th17 cell differentiation or function); Homo sapiens [Zhou 2013]

Expression:
- ADAM12-L mRNA expression is an independent prognostic factor in resected p-stage I lung adenocarcinoma, and is significantly correlated with tumor differentiation stage and postoperative cancer recurrence; Homo sapiens [Mino 2009]
- down-regulated (a significant decrease in ADAMTS-12 mRNA levels is detected in extravillous cytotrophoblasts cultured in the presence of transforming growth factor-beta1 (1 ng/ml) for 24 - 48 h); Homo sapiens [Beristain 2011]
- up-regulated (ADAM12 is dynamically upregulated and under the transcriptional control of protein kinase A); Homo sapiens [Aghababaei 2015]
- up-regulated (ADAM12 mRNA expression is elevated 10-30fold in malignant breast tissue and metastatic lymph nodes); Homo sapiens [Roy 2011]
- up-regulated (ADAMTS-12 mRNA levels in extravillous cytotrophoblasts are significantly higher than those detected in JEG-3 cell. Interleukin-1beta causes a continuous and significant increase in ADAMTS-12 mRNA levels in extravillous cytotrophoblasts over time in culture); Homo sapiens [Beristain 2011]
- up-regulated (expression by astrocytes is increased in brain regions affected by cuprizone-induced demyelination); Mus musculus [Baertling 2010]
- up-regulated (expression of ADAM12 is enriched in interleukin-17 secreting T cells); Homo sapiens [Zhou 2013]
- up-regulated (spatiotemporally expressed in decidualizing stromal cells in intact pregnant females and in pseudopregnant mice undergoing artificially induced decidualization); Mus musculus [Zhang 2009]
- up-regulated (the enzyme is upregulated in human breast cancers); Homo sapiens [Duhachek-Muggy 2017]

Localisation:
- enzyme interacts with alpha-actinin-1 and skeletal muscle specific alpha-actinin-2 via its cytoplasmic domain, the intercation is responsible for the intracellular targeting of ADAM 12; Mus musculus [Cao 2001]
- cell membrane; Homo sapiens [Kodama 2004]
- cell surface; Homo sapiens [Carl-McGrath 2005]
- cytoplasm; Homo sapiens [Carl-McGrath 2005, Oh 2009]
- extracellular (blood); Homo sapiens [Loechel 2000]
- extracellular (secreted soluble enzyme); Homo sapiens [Shi 2000]
- Golgi apparatus (isoform ADMA12L); Mus musculus [Ieguchi 2014]
- membrane; Homo sapiens, Mus musculus [McCulloch 2000, Okada 2008, Leyme 2012, Ieguchi 2014, Stautz 2012, Cui 2015]
- membrane (integral); Mus musculus [Galliano 2000]

Source tissue:
- 293 EBNA cell; Homo sapiens [Thodeti 2005a]
- adipocyte; Mus musculus, Homo sapiens [Kveiborg 2008]
- adipose tissue; Mus musculus [Masaki 2005]
- AGS cell; Homo sapiens [Carl-McGrath 2005]
- ALVA-41 cell (androgen-dependent prostate cancer cell line); Homo sapiens [McCulloch 2000]
- astrocyte; Mus musculus [Baertling 2010]
- bEnd3 cell; Mus musculus [Cui 2015]
- BeWo cell; Homo sapiens [Aghababaei 2015]
- blood (of pregnant women); Homo sapiens [Loechel 2000]
- bone marrow; Mus musculus [Kveiborg 2006]
- brain; Mus musculus, Gallus gallus [Baertling 2010, Lin 2010]
- brain microvascular endothelial cell; Mus musculus [Cui 2015]
- breast cancer cell; Mus musculus, Homo sapiens [Peduto 2006, Roy 2011, Duhachek-Muggy 2017]
- breast carcinoma cell; Mus musculus [Kveiborg 2005]
- breast carcinoma cell line; Homo sapiens [Thodeti 2005b]
- BT-549 cell; Homo sapiens [Duhachek-Muggy 2017]
- C2C12 cell; Mus musculus [Kveiborg 2008]
- C2C12 cell (myoblast cell line); Mus musculus [Cao 2003]
- C2C12 cell (yoblast cell line); Mus musculus [Galliano 2000]
- carcinoma cell; Homo sapiens [Albrechtsen 2019]
- cartilage (osteoarthritic cartilage); Homo sapiens [Okada 2008]
- cerebral cortex (fetal); Homo sapiens [Malinin 2005]
- cerebral cortical neuron; Mus musculus [Baertling 2010]
- chondroblast; Mus musculus, Homo sapiens [Kveiborg 2008]
- chondrocyte; Mus musculus, Homo sapiens [Kveiborg 2006, Wei 2014]
- chorionic villus; Homo sapiens [Aghababaei 2015]
- colonic cancer cell; Mus musculus [Peduto 2006]
- DU-145 cell (androgen-independent prostate cancer cell line); Homo sapiens [McCulloch 2000]
- EBNA-293 cell; Homo sapiens [Thodeti 2005b]
- embryo (the complete ADAM12 is stably expressed throughout chicken embryonic development, while the truncated isoform is only regionally detectable in the lung and brain. ADAM12 is expressed exclusively in tissues and organs derived from the neural tube, the neural crest or the mesoderm); Gallus gallus [Lin 2010]
- embryonic kidney cell line; Homo sapiens [Zhao 2004, Thodeti 2005a, Thodeti 2005b]
- endothelial cell; Mus musculus [Cui 2015]
- epidermis; Homo sapiens [Oh 2009]
- feather bud; Gallus gallus [Lin 2010]
- gastric cancer cell line; Homo sapiens [Carl-McGrath 2005]
- glioblastoma cell; Homo sapiens [Kodama 2004]
- hair follicle (strong reactivity in outer root sheath of catagen and telogen hair follicles); Homo sapiens [Oh 2009]
- HEK-293-EBNA cell; Homo sapiens [Zhao 2004, Kotzsch 2014]
- HEK-293VnR cell; Homo sapiens [Stautz 2012, Albrechtsen 2019]
- HeLa cell; Homo sapiens [Albrechtsen 2019]
- hepatic stellate cell; Mus musculus, Homo sapiens [Kveiborg 2008, Atfi 2007, Leyme 2012]
- Hs-578T cell; Homo sapiens [Roy 2011, Duhachek-Muggy 2017]
- HTB26 cell; Homo sapiens [Thodeti 2005b]
- JEG-3 cell; Homo sapiens [Beristain 2011]
- KATO-III cell; Homo sapiens [Carl-McGrath 2005]
- liver; Mus musculus [Masaki 2005]
- LNCaP cell (androgen-dependent prostate cancer cell line); Homo sapiens [McCulloch 2000]
- lung; Gallus gallus [Lin 2010]
- lung endothelial cell; Mus musculus [Ieguchi 2014]
- MCF-7 cell; Homo sapiens [Roy 2011]
- MDA-MB-231 cell; Homo sapiens [Thodeti 2005b, Roy 2011]
- memory T-lymphocyte; Homo sapiens [Zhou 2013]
- MG63 cell; Homo sapiens [Thodeti 2005b]
- MKN28 cell; Homo sapiens [Carl-McGrath 2005]
- MKN45 cell; Homo sapiens [Carl-McGrath 2005]
- muscle (developing muscles of the trunk); Gallus gallus [Lin 2010]
- muscle (myogenic precursor cell); Homo sapiens [Lafuste 2005]
- myoblast (C2C12 cell line, low content, is required for myoblast fusion); Mus musculus [Galliano 2000]
- myoblast (cell culture, reserve cells, enzyme mediated adhesion or signaling may play a role in determination of the pool of reserve cells during myoblast differentiation, enzyme induces a quiescence-like phenotype and does not stimulate differentiation in myoblasts); Mus musculus [Cao 2003]
- myotome; Gallus gallus [Lin 2010]
- myotube (low content in the multinucleated cells); Mus musculus [Cao 2003]
- naive T-cell; Homo sapiens [Zhou 2013]
- NCI-N87 cell; Homo sapiens [Carl-McGrath 2005]
- oligodendrocyte; Mus musculus, Homo sapiens [Kveiborg 2008, Baertling 2010]
- oligodendroglia; Homo sapiens, Rattus norvegicus [Bernstein 2004]
- osteoblast; Mus musculus [Kveiborg 2006]
- osteoclast; Mus musculus, Homo sapiens [Kveiborg 2006, Kveiborg 2008]
- osteosarcoma cell line; Homo sapiens [Thodeti 2005b]
- PC-3 cell (androgen-independent prostate cancer cell line); Homo sapiens [McCulloch 2000]
- placenta; Mus musculus, Homo sapiens [Kveiborg 2008, Beristain 2011]
- placenta (high expression level); Homo sapiens [Shi 2000]
- prostate cancer cell; Mus musculus [Peduto 2006]
- prostate cancer cell (cell culture); Homo sapiens [McCulloch 2000]
- regulatory T-lymphocyte; Homo sapiens [Zhou 2013]
- respiratory epithelium (ADAM-12 is produced during allergic reaction by airway epithelial cells and might increase neutrophil recruitment within airway mucosa); Homo sapiens [Estrella 2009]
- rhabdomyosarcoma cell; Homo sapiens [Atfi 2007]
- serum; Homo sapiens, Mus musculus [Wewer 2006, Kveiborg 2006, Cowans 2010]
- serum (of pregnant women); Homo sapiens [Shi 2000]
- skeletal muscle; Mus musculus [Jorgensen 2007]
- skeletal muscle (gene expression); Mus musculus [Kang 2001]
- skeletal muscle (highly up-regulated in newly formed muscle fibers, enzyme is a marker of skeletal muscle regeneration, strongly binds to alpha-actinin-2 at the enzymes cytoplasmic tail); Mus musculus [Galliano 2000]
- skeletal muscle (myoblast); Mus musculus [Cao 2003]
- spinal cord; Gallus gallus [Lin 2010]
- SUM-1315MO2 cell; Homo sapiens [Duhachek-Muggy 2017]
- SUM-149PT cell; Homo sapiens [Duhachek-Muggy 2017]
- SUM-159PT cell; Homo sapiens [Duhachek-Muggy 2017]
- Th17 cell (interleukin-17-secreting T cell); Homo sapiens [Zhou 2013]
- trophoblast; Mus musculus, Homo sapiens [Kveiborg 2008, Aghababaei 2015]
- trophoblast (extravillous cytotrophoblast); Homo sapiens [Beristain 2011]
- urinary bladder cancer cell; Homo sapiens [Froehlich 2006]
- urine; Homo sapiens [Roy 2004, Froehlich 2006]
- uterus; Mus musculus [Zhang 2009]

Post-translational modification:
- glycoprotein (degylcosylation with endoglycosidase H); Homo sapiens [Loechel 1999]
- phosphoprotein (c-Src kinase activity regulates ADAM12-L phosphorylation (tyrosine phosphorylation) and the c-Src-ADAM12-L interaction, the cytoplasmic tail of ADAM12-L has two Src SH3-binding sites, the high-affinity c-Src binding site is important for its cellular localization with c-Src to actin-rich structures at the cell periphery); Homo sapiens [Stautz 2010]
- proteolytic modification; Mus musculus [Cao 2003]
- proteolytic modification (autocleavage occurs near the junction of the prodomain and the catalytic domain upon inactivation of cysteine residues C179 and in presence of Cu2+ which is further promoted in presence of ascorbate, multistep activation mechanism involving both furin cleavage and copper binding); Homo sapiens [Loechel 2001]
- proteolytic modification (the cysteine-switch of the prodomain maintaines the zymogen in a latent state, enzyme is synthesized as a catalytically inactive zymogen, in vivo cleavage by a furin-like endopeptidase, activation is chemically possible with N-ethylmaleimide, but not with Hg2+); Homo sapiens [Loechel 1998]
- proteolytic modification (the cysteine-switch of the prodomain maintaines the zymogen in a latent state, enzyme is synthesized as a catalytically inactive zymogen, in vivo cleavage by a furin-like endopeptidase, autoactivation is possible with N-ethylmaleimide); Homo sapiens [Loechel 1999]

Variants:
- KR207NG mutation prevents cleavage of the prodomain by furin, construction of enzyme mutants where the prodomain or the metalloprotease domain or both are eliminated or exchanged for an Ig kappa-chain leader sequence, secretion to the medium, inactive mutant; Homo sapiens [Loechel 1999]
- construction of deletion mutants; Mus musculus [Kang 2001]
- construction of deletion mutants comprising the cytoplasmic tail with or without the alpha-actinin-2-binding site; Mus musculus [Galliano 2000]
- elimination of the cysteine-switch by a point mutation in the propeptide has no effect on copper activation, whereas mutation of an unpaired cysteine residue in the catalytic domain resulted in a mutant form of ADAM 12-S that is insensitiv to copper; Homo sapiens [Loechel 2001]
- C179A (site-directed mutagenesis, exchange of the cysteine-switch residue of the prodomain results in a no longer latent but inactive zymogen); Homo sapiens [Loechel 1998]
- C179A (site-directed mutagenesis, exchange of the cysteine-switch residue of the prodomain, still active in complex formation with alpha2-macroglobulin); Homo sapiens [Loechel 1999]
- C179H (site-directed mutagenesis, exchange of the cysteine-switch residue of the prodomain, still active in complex formation with alpha2-macroglobulin); Homo sapiens [Loechel 1999]
- C179H/E351Q (site-directed mutagenesis, exchange of the cysteine-switch residue of the prodomain results in a no longer latent but inactive zymogen); Homo sapiens [Loechel 1999]
- C179S (site-directed mutagenesis, exchange of the cysteine-switch residue of the prodomain results in a no longer latent but inactive zymogen); Homo sapiens [Loechel 1998]
- C179S (site-directed mutagenesis, exchange of the cysteine-switch residue of the prodomain the glutamic acid residue and of the zinc binding domain involved in catalytic activity, inactive to form complexes with alpha2-macroglobulin, results in a no longer latent but inactive zymogen); Homo sapiens [Loechel 1999]
- C179S (site-directed mutagenesis, mutant behaves identical to the wild-type concerning metal ions, therfore the cysteine-switch and activation by copper are 2 different components of enzyme activation); Homo sapiens [Loechel 2001]
- D301H (cancer-associated mutation); Homo sapiens [Stautz 2012]
- D301H (the mutation ihibits the proteolytic processing and activation of ADAM12); Mus musculus [Dyczynska 2008]
- E351Q (catalytically inactive); Homo sapiens [Stautz 2010]
- E351Q (inactive); Homo sapiens [Jacobsen 2008]
- E351Q (site-directed mutagenesis, exchange of the glutamic acid residue of the zinc binding domain involved in catalytic activity, inactive to form complexes with alpha2-macroglobulin); Homo sapiens [Loechel 1998]
- E351Q catalytically inactive; Homo sapiens [Kveiborg 2010]
- G479E (cancer-associated mutation); Homo sapiens [Stautz 2012]
- G479E (the mutation ihibits the proteolytic processing and activation of ADAM12); Mus musculus [Dyczynska 2008]
- G48R (naturally occuring mutation, statistically significant association between this polymorphism and patellofemoral osteoarthritis in male patients); Homo sapiens [Kerna 2009]
- L73P (mutant with properties similar to wild-type concerning the cell cycle of C2C12 cells); Mus musculus [Cao 2003]
- L792F (the mutant with wild type activity is not associated with breast cancer); Homo sapiens [Stautz 2012]
- L792F (the mutation ihibits the proteolytic processing and activation of ADAM12); Mus musculus [Dyczynska 2008]

Subunits:
- x * 101030, complete isoform, calculated from sequence of cDNA; Gallus gallus [Lin 2010]
- x * 120000, latent form, SDS-PAGE; Homo sapiens [Roy 2011]
- x * 27000, prodomain after cleavage of the proform with furin, SDS-PAGE, x * 68000, recombinant processed enzyme form, SDS-PAGE, x * 92000, recombinant soluble enzyme proform, SDS-PAGGE; Homo sapiens [Loechel 2000]
- x * 68000, mature enzyme, SDS-PAGE; Homo sapiens [Aghababaei 2015, Albrechtsen 2019]
- x * 68000, processed recombinant enzyme, SDS-PAGE, x * 96000, recombinant enzyme proform, SDS-PAGE; Homo sapiens [Shi 2000]
- x * 68000, processed recombinant mutant enzyme, SDS-PAGE, x * 92000, unprocessed recombinant mutant enzyme, SDS-PAGE; Homo sapiens [Loechel 1998]
- x * 68000, truncated form, SDS-PAGE; Homo sapiens [Roy 2011]
- x * 76640, truncated isoform, calculated from sequence of cDNA; Gallus gallus [Lin 2010]
- x * 90000, active enzyme, SDS-PAGE; Homo sapiens [Roy 2011]
- x * 95000, mature enzyme, SDS-PAGE; Homo sapiens [Stautz 2012]
- dimer; Homo sapiens [Wewer 2006]

Molecular weight:
- 100000 Da (SDS-PAGE, full length ADAM12); Homo sapiens [Wewer 2006]
- 101030 Da (x * 101030, complete isoform, calculated from sequence of cDNA); Gallus gallus [Lin 2010]
- 110000 Da (SDS-PAGE, proform of the enzyme); Mus musculus [Kveiborg 2005]
- 120000 Da (non-denaturing SDS-PAGE, full-length ADAM 12-L); Homo sapiens [Roy 2004]
- 120000 Da (x * 120000, latent form, SDS-PAGE); Homo sapiens [Roy 2011]
- 25000 Da (SDS-PAGE, prodomain of ADAM12-S); Homo sapiens [Wewer 2006]
- 27000 Da (the 27 kDa band represents the prodomain, SDS-PAGE); Homo sapiens [Froehlich 2006]
- 27000 Da (x * 27000, prodomain after cleavage of the proform with furin, SDS-PAGE, x * 68000, recombinant processed enzyme form, SDS-PAGE, x * 92000, recombinant soluble enzyme proform, SDS-PAGGE); Homo sapiens [Loechel 2000]
- 45000 Da (SDS-PAGE, truncated protein ADAM12-deltaPM lacking the pro- and metalloprotease domain); Mus musculus [Kveiborg 2006]
- 68000 Da (SDS-PAGE, ADAM12-S); Homo sapiens, Mus musculus [Wewer 2006, Kveiborg 2006]
- 68000 Da (SDS-PAGE, mature form of ADAM 12); Homo sapiens [Roy 2004]
- 68000 Da (the 68 kDa band represents the metalloprotease, disintegrin, cysteine-rich, and epidermal growth factor-like domains, SDS-PAGE); Homo sapiens [Froehlich 2006]
- 68000 Da (x * 27000, prodomain after cleavage of the proform with furin, SDS-PAGE, x * 68000, recombinant processed enzyme form, SDS-PAGE, x * 92000, recombinant soluble enzyme proform, SDS-PAGGE); Homo sapiens [Loechel 2000]
- 68000 Da (x * 68000, mature enzyme, SDS-PAGE); Homo sapiens [Aghababaei 2015]
- 68000 Da (x * 68000, processed recombinant enzyme, SDS-PAGE, x * 96000, recombinant enzyme proform, SDS-PAGE); Homo sapiens [Shi 2000]
- 68000 Da (x * 68000, processed recombinant mutant enzyme, SDS-PAGE, x * 92000, unprocessed recombinant mutant enzyme, SDS-PAGE); Homo sapiens [Loechel 1998]
- 68000 Da (x * 68000, truncated form, SDS-PAGE); Homo sapiens [Roy 2011]
- 76640 Da (x * 76640, truncated isoform, calculated from sequence of cDNA); Gallus gallus [Lin 2010]
- 90000 Da (SDS-PAGE, mature form of the enzyme); Mus musculus [Kveiborg 2005]
- 90000 Da (SDS-PAGE, mature membrane-bound ADAM12); Homo sapiens [Lafuste 2005]
- 90000 Da (mature enzyme, SDS-PAGE); Mus musculus [Dyczynska 2008]
- 90000 Da (x * 90000, active enzyme, SDS-PAGE); Homo sapiens [Roy 2011]
- 92000 Da (x * 27000, prodomain after cleavage of the proform with furin, SDS-PAGE, x * 68000, recombinant processed enzyme form, SDS-PAGE, x * 92000, recombinant soluble enzyme proform, SDS-PAGGE); Homo sapiens [Loechel 2000]
- 92000 Da (x * 68000, processed recombinant mutant enzyme, SDS-PAGE, x * 92000, unprocessed recombinant mutant enzyme, SDS-PAGE); Homo sapiens [Loechel 1998]
- 95000 Da (x * 95000, mature enzyme, SDS-PAGE); Homo sapiens [Stautz 2012]
- 96000 Da (x * 68000, processed recombinant enzyme, SDS-PAGE, x * 96000, recombinant enzyme proform, SDS-PAGE); Homo sapiens [Shi 2000]

References:
[Loechel 2000] Loechel, F.; Fox, J.W.; Murphy, G.; Albrechtsen, R.; Wewer, U.M. ADAM 12-S cleaves IGFBP-3 and IGFBP-5 and is inhibited by TIMP-3 (2000), Biochem. Biophys. Res. Commun., 278, 511-515.
[Cao 2001] Cao, Y.; Kang, Q.; Zolkiewska, A. Metalloprotease-disintegrin ADAM 12 interacts with alpha-actinin-1 (2001), Biochem. J., 357, 353-361.
[Loechel 2001] Loechel, F.; Wewer, U.M. Activation of ADAM 12 protease by copper (2001), FEBS Lett., 506, 65-68.
[Loechel 1998] Loechel, F.; Gilpin, B.J.; Engvall, E.; Albrechtsen, R.; Wewer, U.M. Human ADAM 12 (meltrin alpha) is an active metalloprotease (1998), J. Biol. Chem., 273, 16993-16997.
[Loechel 1999] Loechel, F.; Overgaard, M.T.; Oxvig, C.; Albrechtsen, R.; Wewer, U.M. Regulation of human ADAM 12 protease by the prodomain. Evidence for a functional cysteine switch (1999), J. Biol. Chem., 274, 13427-13433.
[Galliano 2000] Galliano, M.F.; Huet, C.; Frygelius, J.; Polgren, A.; Wewer, U.M.; Engvall, E. Binding of ADAM12, a marker of skeletal muscle regeneration, to the muscle-specific actin-binding protein, alpha-actinin-2, is required for myoblast fusion (2000), J. Biol. Chem., 275, 13933-13939.
[Shi 2000] Shi, Z.; Xu, W.; Loechel, F.; Wewer, U.M.; Murphy, L.J. ADAM 12, a disintegrin metalloprotease, interacts with insulin-like growth factor-binding protein-3 (2000), J. Biol. Chem., 275, 18574-18580.
[Kang 2001] Kang, Q.; Cao, Y.; Zolkiewska, A. Direct interaction between the cytoplasmic tail of ADAM 12 and the Src homology 3 domain of p85alpha activates phosphatidylinositol 3-kinase in C2C12 cells (2001), J. Biol. Chem., 276, 24466-24472.
[Cao 2003] Cao, Y.; Zhao, Z.; Gruszczynska-Biegala, J.; Zolkiewska, A. Role of metalloprotease disintegrin ADAM12 in determination of quiescent reserve cells during myogenic differentiation in vitro (2003), Mol. Cell. Biol., 23, 6725-6738.
[McCulloch 2000] McCulloch, D.R.; Harvey, M.; Herington, A.C. The expression of the ADAMs proteases in prostate cancer cell lines and their regulation by dihydrotestosterone (2000), Mol. Cell. Endocrinol., 167, 11-21.
[Kodama 2004] Kodama, T.; Ikeda, E.; Okada, A.; Ohtsuka, T.; Shimoda, M.; Shiomi, T.; Yoshida, K.; Nakada, M.; Ohuchi, E.; Okada, Y. ADAM12 is selectively overexpressed in human glioblastomas and is associated with glioblastoma cell proliferation and shedding of heparin-binding epidermal growth factor (2004), Am. J. Pathol., 165, 1743-1753.
[Kveiborg 2005] Kveiborg, M.; Froehlich, C.; Albrechtsen, R.; Tischler, V.; Dietrich, N.; Holck, P.; Kronqvist, P.; Rank, F.; Mercurio, A.M.; Wewer, U.M. A role for ADAM12 in breast tumor progression and stromal cell apoptosis (2005), Cancer Res., 65, 4754-4761.
[Masaki 2005] Masaki, M.; Kurisaki, T.; Shirakawa, K.; Sehara-Fujisawa, A. Role of meltrin {alpha} (ADAM12) in obesity induced by high-fat diet (2005), Endocrinology, 146, 1752-1763.
[Zhao 2004] Zhao, Z.; Gruszczynska-Biegala, J.; Cheuvront, T.; Yi, H.; von der Mark, H.; von der Mark, K.; Kaufman, S.J.; Zolkiewska, A. Interaction of the disintegrin and cysteine-rich domains of ADAM12 with integrin alpha7beta1 (2004), Exp. Cell Res., 298, 28-37.
[Thodeti 2005a] Thodeti, C.K.; Froehlich, C.; Nielsen, C.K.; Holck, P.; Sundberg, C.; Kveiborg, M.; Mahalingam, Y.; Albrechtsen, R.; Couchman, J.R.; Wewer, U.M. Hierarchy of ADAM12 binding to integrins in tumor cells (2005), Exp. Cell Res., 309, 438-450.
[Thodeti 2005b] Thodeti, C.K.; Froehlich, C.; Nielsen, C.K.; Takada, Y.; Faessler, R.; Albrechtsen, R.; Wewer, U.M. ADAM12-mediated focal adhesion formation is differently regulated by beta1 and beta3 integrins (2005), FEBS Lett., 579, 5589-5595.
[Carl-McGrath 2005] Carl-McGrath, S.; Lendeckel, U.; Ebert, M.; Roessner, A.; Roecken, C. The disintegrin-metalloproteinases ADAM9, ADAM12, and ADAM15 are upregulated in gastric cancer (2005), Int. J. Oncol., 26, 17-24.
[Roy 2004] Roy, R.; Wewer, U.M.; Zurakowski, D.; Pories, S.E.; Moses, M.A. ADAM 12 cleaves extracellular matrix proteins and correlates with cancer status and stage (2004), J. Biol. Chem., 279, 51323-51330.
[Wewer 2006] Wewer, U.M.; Moergelin, M.; Holck, P.; Jacobsen, J.; Lydolph, M.C.; Johnsen, A.H.; Kveiborg, M.; Albrechtsen, R. ADAM12 is a four-leafed clover: the excised prodomain remains bound to the mature enzyme (2006), J. Biol. Chem., 281, 9418-9422.
[Kveiborg 2006] Kveiborg, M.; Albrechtsen, R.; Rudkjaer, L.; Wen, G.; Damgaard-Pedersen, K.; Wewer, U.M. ADAM12-S stimulates bone growth in transgenic mice by modulating chondrocyte proliferation and maturation (2006), J. Bone Miner. Res., 21, 1288-1296.
[Bernstein 2004] Bernstein, H.G.; Keilhoff, G.; Bukowska, A.; Ziegeler, A.; Funke, S.; Dobrowolny, H.; Kanakis, D.; Bogerts, B.; Lendeckel, U. ADAM (a disintegrin and metalloprotease) 12 is expressed in rat and human brain and localized to oligodendrocytes (2004), J. Neurosci. Res., 75, 353-360.
[Lafuste 2005] Lafuste, P.; Sonnet, C.; Chazaud, B.; Dreyfus, P.A.; Gherardi, R.K.; Wewer, U.M.; Authier, F.J. ADAM12 and alpha9beta1 integrin are instrumental in human myogenic cell differentiation (2005), Mol. Biol. Cell, 16, 861-870.
[Peduto 2006] Peduto, L.; Reuter, V.E.; Sehara-Fujisawa, A.; Shaffer, D.R.; Scher, H.I.; Blobel, C.P. ADAM12 is highly expressed in carcinoma-associated stroma and is required for mouse prostate tumor progression (2006), Oncogene, 25, 5462-5466.
[Malinin 2005] Malinin, N.L.; Wright, S.; Seubert, P.; Schenk, D.; Griswold-Prenner, I. Amyloid-beta neurotoxicity is mediated by FISH adapter protein and ADAM12 metalloprotease activity (2005), Proc. Natl. Acad. Sci. USA, 102, 3058-3063.
[Jorgensen 2007] Jorgensen, L.H.; Jensen, C.H.; Wewer, U.M.; Schroder, H.D. Transgenic overexpression of ADAM12 suppresses muscle regeneration and aggravates dystrophy in aged mdx mice (2007), Am. J. Pathol., 171, 1599-1607.
[Okada 2008] Okada, A.; Mochizuki, S.; Yatabe, T.; Kimura, T.; Shiomi, T.; Fujita, Y.; Matsumoto, H.; Sehara-Fujisawa, A.; Iwamoto, Y.; Okada, Y. ADAM-12 (meltrin alpha) is involved in chondrocyte proliferation via cleavage of insulin-like growth factor binding protein 5 in osteoarthritic cartilage (2008), Arthritis Rheum., 58, 778-789.
[Jacobsen 2008] Jacobsen, J.; Visse, R.; Sorensen, H.P.; Enghild, J.J.; Brew, K.; Wewer, U.M.; Nagase, H. Catalytic properties of ADAM12 and its domain deletion mutants (2008), Biochemistry, 47, 537-547.
[Froehlich 2006] Froehlich, C.; Albrechtsen, R.; Dyrskjot, L.; Rudkjaer, L.; Orntoft, T.F.; Wewer, U.M. Molecular profiling of ADAM12 in human bladder cancer (2006), Clin. Cancer Res., 12, 7359-7368.
[Kveiborg 2008] Kveiborg, M.; Albrechtsen, R.; Couchman, J.R.; Wewer, U.M. Cellular roles of ADAM12 in health and disease (2008), Int. J. Biochem. Cell Biol., 40, 1685-1702.
[Dyczynska 2008] Dyczynska, E.; Syta, E.; Sun, D.; Zolkiewska, A. Breast cancer-associated mutations in metalloprotease disintegrin ADAM12 interfere with the intracellular trafficking and processing of the protein (2008), Int. J. Cancer, 122, 2634-2640.
[Atfi 2007] Atfi, A.; Dumont, E.; Colland, F.; Bonnier, D.; Lhelgoualch, A.; Prunier, C.; Ferrand, N.; Clement, B.; Wewer, U.M.; Theret, N. The disintegrin and metalloproteinase ADAM12 contributes to TGF-beta signaling through interaction with the type II receptor (2007), J. Cell Biol., 178, 201-208.
[Estrella 2009] Estrella, C.; Rocks, N.; Paulissen, G.; Quesada-Calvo, F.; Noel, A.; Vilain, E.; Lassalle, P.; Tillie-Leblond, I.; Cataldo, D.; Gosset, P. Role of a disintegrin and metalloprotease-12 in neutrophil recruitment induced by airway epithelium (2009), Am. J. Respir. Cell Mol. Biol., 41, 449-458.
[Kveiborg 2010] Kveiborg, M.; Jacobsen, J.; Lee, M.H.; Nagase, H.; Wewer, U.M.; Murphy, G. Selective inhibition of ADAM12 catalytic activity through engineering of tissue inhibitor of metalloproteinase 2 (TIMP-2) (2010), Biochem. J., 430, 79-86.
[Baertling 2010] Baertling, F.; Kokozidou, M.; Pufe, T.; Clarner, T.; Windoffer, R.; Wruck, C.J.; Brandenburg, L.O.; Beyer, C.; Kipp, M. ADAM12 is expressed by astrocytes during experimental demyelination (2010), Brain Res., 1326, 1-14.
[Zhang 2009] Zhang, L.; Guo, W.; Chen, Q.; Fan, X.; Zhang, Y.; Duan, E. Adam12 plays a role during uterine decidualization in mice (2009), Cell Tissue Res., 338, 413-421.
[Oh 2009] Oh, S.T.; Cho, B.K.; Schramme, A.; Gutwein, P.; Tilgen, W.; Reichrath, J. Hair-cycle dependent differential expression of ADAM 10 and ADAM 12: An immunohistochemical analysis in human hair follicles in situ (2009), Dermato-endocrinology, 1, 46-53.
[Stautz 2010] Stautz, D.; Sanjay, A.; Hansen, M.T.; Albrechtsen, R.; Wewer, U.M.; Kveiborg, M. ADAM12 localizes with c-Src to actin-rich structures at the cell periphery and regulates Src kinase activity (2010), Exp. Cell Res., 316, 55-67.
[Mino 2009] Mino, N.; Miyahara, R.; Nakayama, E.; Takahashi, T.; Takahashi, A.; Iwakiri, S.; Sonobe, M.; Okubo, K.; Hirata, T.; Sehara, A.; Date, H. A disintegrin and metalloprotease 12 (ADAM12) is a prognostic factor in resected pathological stage I lung adenocarcinoma (2009), J. Surg. Oncol., 100, 267-272.
[Kerna 2009] Kerna, I.; Kisand, K.; Tamm, A.E.; Lintrop, M.; Veske, K.; Tamm, A.O. Missense single nucleotide polymorphism of the ADAM12 gene is associated with radiographic knee osteoarthritis in middle-aged Estonian cohort (2009), Osteoarthritis Cartilage, 17, 1093-1098.
[Cowans 2010] Cowans, N.J.; Stamatopoulou, A.; Jaakohuhta, S.; Spencer, K. ADAM-12 stability in first trimester maternal serum (2010), Prenat. Diagn., 30, 555-560.
[Lin 2010] Lin, J.; Luo, J.; Redies, C. Molecular characterization and expression analysis of ADAM12 during chicken embryonic development (2010), Dev. Growth Differ., 52, 757-769.
[Roy 2011] Roy, R.; Rodig, S.; Bielenberg, D.; Zurakowski, D.; Moses, M.A. ADAM12 transmembrane and secreted isoforms promote breast tumor growth: a distinct role for ADAM12-S protein in tumor metastasis (2011), J. Biol. Chem., 286, 20758-20768.
[Beristain 2011] Beristain, A.; Zhu, H.; Leung, P. Regulated expression of ADAMTS-12 in human trophoblastic cells: A role for ADAMTS-12 in epithelial cell invasion? (2011), PLoS ONE, 6, e18473.
[Kotzsch 2014] Kotzsch, A.; Skovgaard, T.; Buus, U.; Andersen, S.; Devkota, K.; Berthelsen, J. A substrate-optimized electrophoretic mobility shift assay for ADAM12 (2014), Anal. Biochem., 452, 34-42.
[Aghababaei 2015] Aghababaei, M.; Hogg, K.; Perdu, S.; Robinson, W.P.; Beristain, A.G. ADAM12-directed ectodomain shedding of E-cadherin potentiates trophoblast fusion (2015), Cell Death Differ., 22, 1970-1984.
[Wei 2014] Wei, J.; Richbourgh, B.; Jia, T.; Liu, C. ADAMTS-12: a multifaced metalloproteinase in arthritis and inflammation (2014), Mediators Inflamm., 2014, 649718.
[Leyme 2012] Leyme, A.; Bourd-Boittin, K.; Bonnier, D.; Falconer, A.; Arlot-Bonnemains, Y.; Theret, N. Identification of ILK as a new partner of the ADAM12 disintegrin and metalloprotease in cell adhesion and survival (2012), Mol. Biol. Cell, 23, 3461-3472.
[Ieguchi 2014] Ieguchi, K.; Tomita, T.; Omori, T.; Komatsu, A.; Deguchi, A.; Masuda, J.; Duffy, S.L.; Coulthard, M.G.; Boyd, A.; Maru, Y. ADAM12-cleaved ephrin-A1 contributes to lung metastasis (2014), Oncogene, 33, 2179-2190.
[Stautz 2012] Stautz, D.; Wewer, U.M.; Kveiborg, M. Functional analysis of a breast cancer-associated mutation in the intracellular domain of the metalloprotease ADAM12 (2012), PLoS ONE, 7, e37628.
[Zhou 2013] Zhou, A.X.; El Hed, A.; Mercer, F.; Kozhaya, L.; Unutmaz, D. The metalloprotease ADAM12 regulates the effector function of human Th17 cells (2013), PLoS ONE, 8, e81146.
[Albrechtsen 2019] Albrechtsen, R.; Wewer Albrechtsen, N.J.; Gnosa, S.; Schwarz, J.; Dyrskjot, L.; Kveiborg, M. Identification of ADAM12 as a novel basigin sheddase (2019), Int. J. Mol. Sci., 20, E1957 .
[Duhachek-Muggy 2017] Duhachek-Muggy, S.; Qi, Y.; Wise, R.; Alyahya, L.; Li, H.; Hodge, J.; Zolkiewska, A. Metalloprotease-disintegrin ADAM12 actively promotes the stem cell-like phenotype in claudin-low breast cancer (2017), Mol. Cancer, 16, 32 .
[Cui 2015] Cui, D.; Arima, M.; Takubo, K.; Kimura, T.; Horiuchi, K.; Minagawa, T.; Matsuda, S.; Ikeda, E. ADAM12 and ADAM17 are essential molecules for hypoxia-induced impairment of neural vascular barrier function (2015), Sci. Rep., 5, 12796 .